EC 3.1.21.1: deoxyribonuclease I (BRENDA) (part 2 of 7)
Variants in Homo sapiens: V89M also naturally occuring mutation, relative activity secreted from transiently transfected COS-7 cells assayed by the single radial enzyme diffusion method (wild type activity = 1.0) 0.24, relative thermal stability (activity measured after incubation of the cells for 20 min at 50°C) 0.20 [Yasuda 2010]; V92M also naturally occuring mutation, relative activity secreted from transiently transfected COS-7 cells assayed by the single radial enzyme diffusion method (wild type activity = 1.0) about 1.0 [Yasuda 2010]; Y95S also naturally occuring mutation, ID number (NCBI database): rs34923865, relative activity secreted from transiently transfected COS-7 cells assayed by the single radial enzyme diffusion method (wild type activity = 1.0) 1.32, relative thermal stability (activity measured after incubation of the cells for 20 min at 50°C) 0.67 [Yasuda 2010]; N7A (complete loss of activity) [Parsiegla 2012]; N7S (complete loss of activity) [Parsiegla 2012]; Q9R/E13R/N74K (mutant can efficiently digest DNA in the presence of monovalent metal ions at a high concentration (e.g., 1 M NaCl). The mutant enzyme cuts DNA containing 5-methylcytosine and 2'-deoxycytidine efficiently and displays high DNA-cutting activity over the pH range 5.5-9.5) [Song 2022]
Subunits in Homo sapiens: monomer (1 * 34000, SDS-PAGE) [Dwyer 1999, Felten 1999, Yasuda 1990]; x * 37000, recombinant secreted enzyme, SDS-PAGE, x * 32498, sequence calculation [Shiokawa 2001]; heterotrimer (CdtB/DNAse I, but not DNAseI/CdtB) [DiRienzo 2009]
Molecular weight in Homo sapiens: 34000 Da (SDS-PAGE) [Dwyer 1999]; 34000 Da [Felten 1999]; 34000 Da (SDS-PAGE, gel filtration) [Yasuda 1990]; 41000 Da (SDS-PAGE, gel filtration) [Ito 1984]; 33000-38000 Da (for serum and pancreas DNase I, gel filtration) [Love 1979]; 38000 Da (gel filtration) [Murai 1978]; 30000 Da (gel filtration, SDS-PAGE) [Funakoshi 1977]; 32498 Da (x * 37000, recombinant secreted enzyme, SDS-PAGE, x * 32498, sequence calculation) [Shiokawa 2001]; 37000 Da (x * 37000, recombinant secreted enzyme, SDS-PAGE, x * 32498, sequence calculation) [Shiokawa 2001]; 80000 Da (SDS-PAGE) [Babina 2004]; 30000 Da (calculated from sequence) [Baranovskii 2004]
pH optimum in Homo sapiens: 6.5 (in the presence of 10 mM MgCl2) [Yasuda 1990]; 6.5 [Ito 1984]; 5.8 (in the presence of Mg-EGTA) [Love 1979]; 7 (serum DNase I in the presence of Mg2+ and Ca2+) [Love 1979]; 7.5 (for pancreas DNase I in the presence of Mg2+ and Ca2+) [Love 1979]; 5.4 (in 33 mM sodium phosphate buffer) [Murai 1978]; 5.5 (in 33 mM acetate buffer, 6 times faster than in phosphate buffer) [Murai 1978]; 7 [Murai 1978, Baranovskii 2004]; 7.2-7.6 (in 33 mM Tris-HCl buffer) [Funakoshi 1977]; 7.5 (assay at) [Yusifov 2000]; DNase I is a neutral enzyme [Shiokawa 2001]; 6.8 (DNase I) [Shiokawa 2001]; 7.5 [Babina 2004]; 6.5 (DNase I type-2 enzyme) [Takeshita 2009]; 6.75 (DNase I type-1 enzyme) [Takeshita 2009]; 5.5-6.5 (wild-type) [Song 2022]; 5.5-9.5 (mutant Q9R/E13R/N74K) [Song 2022]
pH range in Homo sapiens: 4.5-9.5 [Yasuda 1990]; 5-9 [Ito 1984]
Temperature optimum in Homo sapiens: 37 °C (assay at) [Yusifov 2000, Shiokawa 2001]
Temperature range in Homo sapiens: 50 °C (stable up to) [Murai 1978]; 60 °C (85% loss of activity after 5 min, complete inactivation after 10 min) [Murai 1978]; 60 °C (rather stable up to) [Funakoshi 1977]
pI in Homo sapiens: 3.5 (pI values vary from 3.5-4.3 due to single nucleotide polymorphism) [Baranovskii 2004]
pH stability in Homo sapiens: 5-9 (stable within the range for 24 h at 4°C) [Ito 1984]
Thermal stability in Homo sapiens: 45 °C (stable up to, more stable up to 60°C, if Ca2+ is present) [Yasuda 1990]; 45 °C (stable up to at pH 6.5, loss of activity at 60°C) [Ito 1984]; -20 °C (stable for 1 month) [Murai 1978]; stable for 7 days [Funakoshi 1977]; both N-linked glycosylation sites N18 and N106 are required for heat stability [Fujihara 2008]
Stability in Homo sapiens: less active in phosphate buffer [Ito 1984]; N18 and N106 are both necessary for full enzymatic activity, heat-stability, and trypsin resistance [Fujihara 2008]
Storage in Homo sapiens: -20°C, 10 mM Tris-HCl, pH 7.5, 5 mM CaCl2, 30% polyethylene glycol, more than 3 months [Funakoshi 1977]
Crystal structure in Homo sapiens: in complex with magnesium and phosphate ions, both bound in the active site, to 1.95 A resolution. Data suggest a magnesium-assisted pentavalent phosphate transition state during catalysis, where Asp168 may play a key role as a general catalytic base. Residue Asn7 plays a critical role in the catalytic mechanism, participating indirectly in the coordination sphere of the Mg2+ ion with an H-bond of its amide oxygen with a coordinated water molecule and connects Asp168 and Glu39 with an H-bonding network via its amide nitrogen [Parsiegla 2012]
Cloning in Homo sapiens: overexpression in Sf9 cells as a DNaseI-Fc fusion- and a non-fusion protein [Dwyer 1999]; overexpression in chinese hamster ovary cells [Felten 1999]; expression in human 293 cells [Pan 1997]; expression of wild-type and mutant enzymes in Escherichia coli [Yusifov 2000]; transient ectopic expression in HeLa S3 cells, no toxic effect on host cells, expression in human embryonic kidney 293 cells as His-tagged enzyme [Shiokawa 2001]; expression in COS-7 cells [Fujihara 2006b]; expression in Escherichia coli [Chhabra 2005]; expression of wild-type and mutants in COS-7 cells [Fujihara 2008]; DNase I cDNA, derived from genes DNASE1-1 and DNASE1-2 ligated into a pcDNA3.1 (+) vector and expressed in COS-7 cells [Takeshita 2009]; DNAse I or DNAse I/cdtB gene chimera expressed from vectors pETBDN2 (cdB-DNAse I chimera), pETDNB1 (DNAse I-cdB chimera) and pETBDN2-1 to pETBDN2-5 (cdB-DNAse I mutated chimera) in Escherichia coli BL-21(DE3) [DiRienzo 2009]; transient expression in COS-7 cell [Yasuda 2010]
Purification in Homo sapiens: overexpressed DNaseI-Fc fusion protein [Dwyer 1999]; to homogeneity by 6step chromatography [Yasuda 1990, Ito 1984]; to homogeneity by chromatography techniques for serum and pancreas DNase I [Love 1979]; near homogeneity [Murai 1978]; near homogeneity by fractionation steps [Funakoshi 1977]; recombinant His-tagged enzyme from 293 cells [Shiokawa 2001]; one chromatographic step to homogeneity [Babina 2004]; 2 chromatography steps to homogeneity [Chhabra 2005]
Application in Homo sapiens: medicine (inhaled DNase I into the airways reduces viscoelasticity of sputum, improves lung function of cystic fibrosis patients) [Dwyer 1999, Felten 1999, Pan 1997]; diagnostics (decrease in DNase activity in blood correlates with chronic pancreatitis, stomach cancer and glomerulonephritis) [Baranovskii 2004]; diagnostics (increase in DNase activity in blood was observed during development of breast cancer) [Baranovskii 2004]; medicine (improvement of respiratory tract functioning in patients with cystic fibrosis) [Baranovskii 2004]; diagnostics (increased DNase I activity in patient serum could be used as diagnostic marker for the early detection of acute myocardial infarction) [Kawai 2004]; analysis (enzymatic activity assay for determination of enzyme stability. Method bases on a colorimetric endpoint activity assay using degradation of a DNA/methyl green complex and is feasible on an automated analyzer system within a rather short time) [Lichtinghagen 2006]; medicine (enzymatic activity assay for determination of enzyme stability. Method bases on a colorimetric endpoint activity assay using degradation of a DNA/methyl green complex and is feasible on an automated analyzer system within a rather short time. Application of method proves the reliability of enzyme during aerosolization with inhalation devices) [Lichtinghagen 2006]; analysis (microtiter plate assay for quantification of enzyme activity in biological fluids. Assay is based on hydrolysis of 974 bp PCR product labeled with biotynilated forward and fluorescein-labeled reverse primers. Urine samples give an activity of 1.49 U/ml, blood plasma of 0.36 U/ml) [Cherepanova 2007]; medicine (analysis of genetic polymorphisms and correlation between genotype and its activity. Study on allele frequencies in DNase1 polymorphisms and polymorphisms in intron 4, designated HumDN1) [Fujihara 2007]; medicine (extracellular DNase 1 is implicated in the chromatin breakdown of necrotic cells in vitro. Connection between DNase 1 activity and the development of human systemic lupus erythematosus. Systemic lupus erythematosus patients have lower DNase 1 activity than patients with rheumatoid arthritis and scleroderma. Usage of DNase 1 as a therapeutic agent in systemic lupus erythematosus) [Martínez Valle 2008]; medicine (single nucleotide polymorphism in exon 8, is associated with several diseases) [Takeshita 2009]; medicine (DNAse I/cdtB gene chimera has therapeutic applications for inhibiting the proliferation of cancer cells) [DiRienzo 2009]
Application in Homo sapiens: medicine (early use of dornase alpha provides nutritional benefits, thus is significantly associated with a higher body mass index percentile over time. Children who received dornase alpha before age two have an average body mass index percentile that is 10.2 percentiles greater than children who have not) [Boyano 2008b]; analysis (use of fluorescent DNA-templated gold/silver nanoclusters as a probe for sensitive detection of deoxyribonuclease I. The procedure is based on quenching fluorescence of DNA-templated gold/silver nanoclusters by DNase I digestion of the DNA 5'-CCCTTAATCCCC-3' template. This decrease in fluorescence intensity permits sensitive detection of DNase I in a linear range of 0.013-60 microg per ml, with a detection limit of 3 ng per ml at a signal-to-noise ratio of 3. The practicality of this probe for detection of DNase I in human serum and saliva samples has been validated) [Dou 2013]; medicine (DNase I activity activity in systemic Lupus erythematosus patients is lower than in healthy controls. DNase I activity is in positive correlation with systemic Lupus erythematosus activity index-2K, levels of antinuclear, anti-dsDNA, anti-nucleosome and anti-histone antibodies and in negative correlation with complement component C3 concentration. An increase of DNase I activity characterizes relapse in most SLE patients, although it does not reach the levels of healthy individuals) [Skiljevic 2013]; medicine (patients with type 2 diabetes show a significant elevation of DNase I activity in serum, and increase in DNase I expression is observed in the pancreas of diabetic persons) [Zhu 2014]; diagnostics (cell-free DNA circulating in blood cannot be a reliable marker of increased cell death during pregnancy. Thus, assessment of the level of cell death during pregnancy should be done by simultaneous analysis of cell-free DNA level and DNase I activity) [Ershova 2017]; analysis (DNase I mutant Q9R/E13R/N74K displays hyperactive DNA cutting in the presence of high salts and over a wider pH range. Mutant can be used in an LC-MS/MS assay for unbiased quantification of 5-methylcytosine levels and for accurate quantification of DNA modifications in salt-containing DNA samples) [Song 2022]
Names used in Homo sapiens: pulmozyme, rhDNaseI [Felten 1999]; EndoDNase [Love 1979]; enzyme is of the Serratia marcescens type [Yusifov 2000]; tear lipocalin [Yusifov 2000]; DNase I [Shiokawa 2001, Yatouji 2000, Tsutsumi 2002, Baranovskii 2004, Kawai 2004, Fujihara 2006b, Oliveri 2004, Chhabra 2005, Fukano 2009, Fujihara 2008, Takeshita 2009, DiRienzo 2009, Krasnorutskii 2008, Zhao 2008, Wahlberg 2009, Yasuda 2010, Ershova 2017]; enzyme belongs to the DNase I family [Shiokawa 2001]; lactoferrin [Babina 2004]; deoxyribonuclease I [Baranovskii 2004, Kawai 2004, Fujihara 2006b, Fukano 2009, Fujihara 2008, Takeshita 2009, Yasuda 2010]; hDNase I [Baranovskii 2004]; dornase alpha [Lichtinghagen 2006, Boyano 2008b]; DNase 1 [Martínez Valle 2008]; Dnase1 [Napirei 2009, Parsiegla 2012]; DNase1-like 3 [Napirei 2009]; DNase1/3 [Napirei 2009]; type I DNAse I [DiRienzo 2009]; deoxyribonuclease-1 [Parsiegla 2012]

Protein in Bos taurus: studied in [Chen 1998, Bellard 1989, Cobianchi 1987, Suck 1984, Kreuder 1984, Weston 1992, Moore 1981, Sartin 1980, Hitchcock 1980, Lizarraga 1978, Catley 1973, Junowicz 1973, Poulos 1972, Schabort 1970, Iwamori 2000, Chen 2002, Bencina 2005, De Maria 2004, Chen 2004b, Martínez Valle 2008, N'soukpoé-Kossi 2008, Mannherz 2008, Fujihara 2008, Elkordy 2008, Krasnorutskii 2008]; studied in [N'soukpoe-Kossi 2008, Chen 2008a, Chen 2008b, Heddi 2010, Gueroult 2010, Zhou 2012, Nguyen 2014]; 4 active compounds: A, B, C, D [Funkakoshi 1980, Laskowski 1971]; DNASE1 (P00639) [Chen 2004a, Chen 2007, DiRienzo 2009, Ts Mavrova 2018, Brown 2015, Das 2017, Kolarevic 2019]; recombinant [Sato 2008]
Reaction and mechanism in Bos taurus: endonucleolytic cleavage to 5'-phosphodinucleotide and 5'-phosphooligonucleotide end-products (preference for double-stranded DNA) [Iwamori 2000, Chen 2002]
Natural substrates and products in Bos taurus: double-stranded DNA + H2O -> 5'-phosphooligonucleotides + ? [Chen 1998, Suck 1984, Funkakoshi 1980, Lizarraga 1978, Junowicz 1973, Schabort 1970, De Maria 2004]; double-stranded DNA + H2O -> 5'-phosphooligonucleotides + ? (cutting one of the two strands by a nucleophilic attack on the O-3'-P-bond) [Bellard 1989]; double-stranded DNA + H2O -> 5'-phosphooligonucleotides + ? (hydrolysis of both double- and single-stranded DNA) [Cobianchi 1987]; double-stranded DNA + H2O -> 5'-phosphooligonucleotides + ? (preference for double-stranded DNA) [Kreuder 1984]; double-stranded DNA + H2O; comment, then products: double-strand scission obtained if affinity for the substrate is at a maximum in the presence of both Ca2+ and Mg2+, single-strand scission and changes in specificity are associated with suboptimal concentrations of Ca2+ 5'-phosphooligonucleotides + ? in the presence of divalent cations that give less maximum activity consistent yields of long oligonucleotides lacking dA at the 3'-end (not stated) [Moore 1981]; double-stranded DNA + H2O -> 5'-phosphooligonucleotides + ? (preference for double-stranded DNA; product: differences in the composition of digests obtained in the presence of Mn2+ or Mg2+, differences between the early and terminal stages of the reaction, with DNA as substrate early cleavages are directed towards the center of the molecule and are predominantly single-strand nicks, in the latter part of the reaction the purine-p-pyrimidine bond is preferentially cleaved) [Laskowski 1971]; double-stranded DNA + H2O -> 5'-phosphooligonucleotides + ? (major function is to inflict nicks during early stages of hydrolytic attack on DNA, participation in repair phenomena; product: differences in the composition of digests obtained in the presence of Mn2+ or Mg2+, differences between the early and terminal stages of the reaction, with DNA as substrate early cleavages are directed towards the center of the molecule and are predominantly single-strand nicks, in the latter part of the reaction the purine-p-pyrimidine bond is preferentially cleaved) [Laskowski 1971]
Substrates and products in Bos taurus: circular plasmid DNA + H2O -> 5'-phosphooligonucleotides + ? [Bellard 1989]; DNA + H2O -> 5'-phosphooligonucleotides + ? [Bellard 1989, Kreuder 1984, Lizarraga 1978, Junowicz 1973, Schabort 1970]; DNA + H2O -> 5'-phosphotrinucleotides + ? (no preference for any nucleotide; product: as the main products) [Kreuder 1984]; crab d(A-T) polymer + H2O unique polymer of alterating A and T contains about 3% G and C residues integrated into its structure; products: 5'-hexanucleotides + ? enriched in C and G, sugar specificity may be limited to the nucleotide following the point of cleavage [Moore 1981]; double-stranded DNA + H2O double-strand scission obtained if affinity for the substrate is at a maximum in the presence of both Ca2+ and Mg2+, single-strand scission and changes in specificity are associated with suboptimal concentrations of Ca2+; products: 5'-phosphooligonucleotides + ? in the presence of divalent cations that give less maximum activity consistent yields of long oligonucleotides lacking dA at the 3'-end [Moore 1981]; NO2-Ph-pdTp-NO2Ph + H2O rapidly hydrolyzed at a single bond; products: p-nitrophenol + NO2-Ph-pdT-3'-phosphate [Moore 1981]; supercoiled plasmid DNA + H2O -> linear DNA + ? (product: superhelical form converted to circular-relaxed and linear forms) [Funkakoshi 1980]; d-ApApTp + H2O -> pTp + d-ApA [Laskowski 1971]; DNA + H2O -> 5'-phosphooligonucleotides + ? (preference for native DNA; product: produces nicks on one strand in preference to scission of both strands, autoretardation causes the continuous formation of products which are poorer substrates than those from which they are derived) [Laskowski 1971]; dsDNA + H2O -> 5'-phosphodinucleotide + 5'-phosphooligonucleotide (wild-type enzyme and mutant D99A perform double scission on duplex DNA in presence of Mg2+ and Ca2+, not mutant D201A) [Chen 2002]; double-stranded DNA + H2O -> 5'-phosphooligonucleotides + ? [Chen 2004a, Martínez Valle 2008]; double-stranded DNA + H2O -> 5'-phosphooligonucleotides + ? (immobilized DNase I is used in a bioreactor) [Bencina 2005]; plasmid DNA + H2O -> ? [Chen 2004b, Chen 2008b]; calf thymus DNA + H2O -> 5'-phosphooligonucleotides + ? [Chen 2007, Chen 2008b]; Fc-oligo-SH + H2O -> ? (degradation of a thiolated ferrocenyloligonucleotide, efficiency of DNase I reaction on the electrode is 48, 72, or 73% when treated with 1 microl of 2, 1, or 0.5 micromol ferrocenyloligonucleotide, respectively. DNase I can cleave the oligonucleotide on the gold surface and does not show a nonspecific surface absorption) [Sato 2008]
Substrates and products in Bos taurus: chromatin + H2O -> ? [Martínez Valle 2008]; double-stranded DNA + H2O -> 5'-phosphooligonucleotides + ? (DNase I-DNA interaction alters protein secondary structure, with a major reduction in alpha helix and an increase in beta sheet and random structures, and reveals a partial B-to-A DNA conformational change. No DNA digestion upon protein-DNA complexation) [N'soukpoé-Kossi 2008]; salmon sperm DNA + H2O -> 5'-phosphooligonucleotides + ? [Mannherz 2008]; salmon testis DNA + H2O -> 5'-phosphooligonucleotides + ? [Fujihara 2008]; DNA + H2O -> 5'-phosphooligonucleotides + ? (DNAse I converts 100% of 1 microg of supercoiled plasmid DNA to relaxed form in 1 h at 37°C. A 10fold higher concentration of DNAse I converts 98% of 1 microg of supercoiled DNA to linear form and a 100fold higher concentration of the nuclease completely digests the DNA into small fragments) [DiRienzo 2009]; immunization of healthy rabbits with bovine DNase I produces IgGs with intrinsic DNase and RNase activities [Krasnorutskii 2008]; interaction of DNase I with yeast transfer RNA alters protein secondary structure with major reduction of the alpha-helix, and increases the random coil, beta-anti and turn structures, while tRNA remains in the A-conformation. No digestion of tRNA by DNase I in the protein-tRNA complexes [N'soukpoe-Kossi 2008]; plasmid DNA + H2O -> ? (depending on metal ions, duplex DNA is hydrolyzed by DNase I in a single or double scission mode) [Chen 2008a]

References:
[Dwyer 1999] Dwyer, A.A.; Huang, A.J.; Pan, C.Q.; Lazarus, R.A. Expression and characterization of a DNase I-Fc fusion enzyme (1999), J. Biol. Chem., 274, 9738-9743.
[Felten 1999] Felten, C.; Quan, C.P.; Chen, A.B.; Canova-Davis, E.; McNerney, T.; Goetzinger, W.K.; Karger, B.L. Use of acidic and basic pH and calcium ion addition in the capillary zone electrophoretic characterization of recombinant human deoxyribonuclease, a complex phosphoglycoprotein (1999), J. Chromatogr., 853, 295-308.
[Chen 1998] Chen, C.Y.; Lu, S.C.; Liao, T.H. Cloning, sequencing and expression of a cDNA encoding bovine pancreatic deoxyribonuclease I in Escherichia coli: purification and characterization of the recombinant enzyme (1998), Gene, 206, 181-184.
[Pan 1997] Pan, C.Q.; Lazarus, R.A. Engineering hyperactive variants of human deoxyribonuclease I by altering its functional mechanism (1997), Biochemistry, 36, 6624-6632.
[Yasuda 1990] Yasuda, T.; Awazu, S.; Sato, W.; Iida, R.; Tanaka, Y.; Kishi, K. Human gentically polymorphic deoxyribonuclease: purification, characterization, and multiplicity of urine deoxyribonuclease I (1990), J. Biochem., 108, 393-398.
[Bellard 1989] Bellard, M.; Dretzen, G.; Giangrande, A.; Ramain, P. Nuclease digestion of transcriptionally active chromatin (1989), Methods Enzymol., 170, 317-346.
[Cobianchi 1987] Cobianchi, F.; Wilson, S.H. Enzymes for modifying and labeling DNA and RNA (1987), Methods Enzymol., 152, 94-110.
[Suck 1984] Suck, D.; Oefner, C.; Kabsch, W. Three-dimensional structure of bovine pancreatic DNase I at 2.5 angström resolution (1984), EMBO J., 3, 2423-2430.
[Ito 1984] Ito, K.; Minamiura, N.; Yamamato, T. Human urine DNase I: Immunological identity with human pancreatic DNase I, and enzyme and proteochemical properties of the enzyme (1984), J. Biochem., 95, 1399-1406.
[Kreuder 1984] Kreuder, V.; Dieckhoff, J.; Sittig, M.; Mannherz, H.G. Isolation, characterization and crystallization of deoxyribonuclease I from bovine and rat parotid gland and its characterization with rabbit skeletal muscle actin (1984), Eur. J. Biochem., 139, 389-400.
[Weston 1992] Weston, S.A.; Lahm, A.; Suck, D. X-ray structure of the DNase I-d(GGTATACC)2 complex at 2.3 A resolution (1992), J. Mol. Biol., 226, 1237-1256.
[Moore 1981] Moore, S. Pancreatic DNase (1981), The Enzymes, 3rd Ed. (Boyer, P. D. , ed. ), 14, 281-296.
[Funkakoshi 1980] Funkakoshi, A.; Tsubota, Y.; Fujii, K.; Ibayashi, H.; Takagi, Y. Simple purification and properties of bovine pancreatic deoxyribonuclease I (1980), J. Biochem., 88, 1113-1118.
[Sartin 1980] Sartin, J.L.; Hugli, T.E.; Liao, T.H. Reactivity of the tryptophan residues in bovine pancreatic deoxyribonuclease with N-bromosuccinimide (1980), J. Biol. Chem., 255, 8633-8637.
[Hitchcock 1980] Hitchcock, S.E. Actin-deoxyribonuclease I interaction (1980), J. Biol. Chem., 255, 5668-5673.
[Love 1979] Love, J.D.; Hewitt, R.R. The realtionship between human serum and human pancreatic DNase I (1979), J. Biol. Chem., 254, 12588-12594.
[Lizarraga 1978] Lizarraga, B.; Sanchez-Romero, D.; Gil, A.; Melgar, E. The role of Ca2+ on pH-induced hydrodynamic changes of bovine pancreatic deoxyribonuclease A (1978), J. Biol. Chem., 253, 3191-3195.
[Murai 1978] Murai, K.; Yamanaka, M.; Akagi, K.; Anai, M.; Mukai, T.; Omae, T. Purification and properties of deoxyribonuclease from human urine (1978), Biochim. Biophys. Acta, 517, 186-194.
[Funakoshi 1977] Funakoshi, A.; Tsubota, Y.; Wakasugi, H.; Ibayashi, H.; Takagi, Y. Purification and properties of human pancreatic deoxyribonuclease I (1977), J. Biochem., 82, 1771-1777.
[Catley 1973] Catley, B.J. Observations on the carbohydrate moiety of bovine pancreatic deoxyribonuclease A (1973), Arch. Biochem. Biophys., 159, 214-223.
[Junowicz 1973] Junowicz, E.; Spencer, J.H. Studies on bovine pancreatic deoxyribonuclease A 1. Generel properties and activation with different bivalent metals (1973), Biochim. Biophys. Acta, 312, 72-84.
[Poulos 1972] Poulos, T.L.; Price, P.A. Some effects of calcium ions on the structure of bovine pancreatic deoxyribonuclease A (1972), J. Biol. Chem., 247, 2900-2904.
[Schabort 1970] Schabort, J.C.; Pitout, M.J. The relationship between the chemical structure of aflatoxins and their effect on bovine pancreas deoxyribonuclease (1970), Enzymologia, 41, 201-206.
[Laskowski 1971] Laskowski, Sr., M. Deoxyribonuclease I (1971), The Enzymes, 3rd Ed. (Boyer, P. D. , ed. ), 4, 289-311.
[Yusifov 2000] Yusifov, T.N.; Abduragimov, A.R.; Gasymov, O.K.; Glasgow, B.J. Endonuclease activity in lipocalins (2000), Biochem. J., 347, 815-819.
[Shiokawa 2001] Shiokawa, D.; Tanuma, S. Characterization of human DNase I family endonucleases and activation of DNase gamma during apoptosis (2001), Biochemistry, 40, 143-152.
[Iwamori 2000] Iwamori, M.; Suzuki, H.; Kimura, T.; Iwamori, Y. Shedding of sulfated lipids into gastric fluid and inhibition of pancreatic DNase I by cholesterol sulfate in concert with bile acids (2000), Biochim. Biophys. Acta, 1487, 268-274.
[Yatouji 2000] Yatouji, S.; Liautaud-Roger, F.; Dufer, J. Nuclear chromatin texture and sensitivity to DNase I in human leukaemic CEM cells incubated with nanomolar okadaic acid (2000), Cell Prolif., 33, 51-62.
[Tsutsumi 2002] Tsutsumi, S.; Kaneko, Y.; Asao, T.; Kuwano, H.; Kudo, S.; Takeshita, H.; Yasuda, T.; Kishi, K. DNase I is present in the chief cells of human and rat stomachs (2002), Histochem. J., 33, 531-535.
[Chen 2002] Chen, C.Y.; Lu, S.C.; Liao, T.H. The distinctive functions of the two structural calcium atoms in bovine pancreatic deoxyribonuclease (2002), Protein Sci., 11, 659-668.
[Chen 2004a] Chen, W.J.; Huang, P.T.; Liu, J.; Liao, T.H. Involvement of the N- and C-terminal fragments of bovine pancreatic deoxyribonuclease in active protein folding (2004), Biochemistry, 43, 10653-10663.
[Babina 2004] Babina, S.E.; Kanyshkova, T.G.; Buneva, V.N.; Nevinsky, G.A. Lactoferrin is the major deoxyribonuclease of human milk (2004), Biochemistry (Moscow), 69, 1006-1015.
[Baranovskii 2004] Baranovskii, A.G.; Buneva, V.N.; Nevinsky, G.A. Human deoxyribonucleases (2004), Biochemistry (Moscow), 69, 587-601.
[Kawai 2004] Kawai, Y.; Yoshida, M.; Arakawa, K.; Kumamoto, T.; Morikawa, N.; Masamura, K.; Tada, H.; Ito, S.; Hoshizaki, H.; Oshima, S.; Taniguchi, K.; Terasawa, H.; Miyamori, I.; Kishi, K.; Yasuda, T. Diagnostic use of serum deoxyribonuclease I activity as a novel early-phase marker in acute myocardial infarction (2004), Circulation, 109, 2398-2400.
[Fujihara 2006b] Fujihara, J.; Hieda, Y.; Xue, Y.; Nakagami, N.; Imamura, S.; Takayama, K.; Kataoka, K.; Takeshita, H. Actin-inhibition and folding of vertebrate deoxyribonuclease I are affected by mutations at residues 67 and 114 (2006), Comp. Biochem. Physiol. B, 143, 70-75.
[Oliveri 2004] Oliveri, M.; Daga, A.; Lunardi, C.; Navone, R.; Millo, R.; Puccetti, A. DNase I behaves as a transcription factor which modulates fas expression in human cells (2004), Eur. J. Immunol., 34, 273-279.
[Bencina 2005] Bencina, M.; Bencina, K.; Strancar, A.; Podgornik, A. Immobilization of deoxyribonuclease via epoxy groups of methacrylate monoliths (2005), J. Chromatogr. A, 1065, 83-91.
[De Maria 2004] De Maria, A.; Arruti, C. DNase I and fragmented chromatin during nuclear degradation in adult bovine lens fibers (2004), Mol. Vis., 10, 74-82.
[Chen 2004b] Chen, W.J.; Lee, I.S.; Chen, C.Y.; Liao, T.H. Biological functions of the disulfides in bovine pancreatic deoxyribonuclease (2004), Protein Sci., 13, 875-883.
[Chhabra 2005] Chhabra, D.; Nosworthy, N.J.; dos Remedios, C.G. The N-terminal fragment of gelsolin inhibits the interaction of DNase I with isolated actin, but not with the cofilin-actin complex (2005), Proteomics, 5, 3131-3136.
[Chen 2007] Chen, W.J.; Lo, T.; Lai, Y.S.; Huang, P.T.; Lin, C.C.; Liao, T.H. Construction and characterization of a bifunctional enzyme with deoxyribonuclease I and thioredoxin-like activities (2007), Biochem. Biophys. Res. Commun., 356, 750-755.
[Lichtinghagen 2006] Lichtinghagen, R. Determination of Pulmozyme (dornase alpha) stability using a kinetic colorimetric DNase I activity assay (2006), Eur. J. Pharm. Biopharm., 63, 365-368.
[Cherepanova 2007] Cherepanova, A.; Tamkovich, S.; Pyshnyi, D.; Kharkova, M.; Vlassov, V.; Laktionov, P. Immunochemical assay for deoxyribonuclease activity in body fluids (2007), J. Immunol. Methods, 325, 96-103.
[Fujihara 2007] Fujihara, J.; Takatsuka, H.; Kataoka, K.; Xue, Y.; Takeshita, H. Two deoxyribonuclease I gene polymorphisms and correlation between genotype and its activity in Japanese population (2007), Leg. Med., 9, 233-236.
[Sato 2008] Sato, S.; Fujita, K.; Kanazawa, M.; Mukumoto, K.; Ohtsuka, K.; Waki, M.; Takenaka, S. Electrochemical assay for deoxyribonuclease I activity (2008), Anal. Biochem., 381, 233-239.
[Fukano 2009] Fukano, H.; Suzuki, Y. Enzymatic conversion of long DNA to small DNA fragments for the construction of short hairpin RNA expression libraries (2009), Anal. Biochem., 385, 80-84.
[Martínez Valle 2008] Martínez Valle, F.; Balada, E.; Ordi-Ros, J.; Vilardell-Tarres, M. DNase 1 and systemic lupus erythematosus (2008), Autoimmun. Rev., 7, 359-363.
[N'soukpoé-Kossi 2008] N'soukpoé-Kossi, C.N.; Diamantoglou, S.; Tajmir-Riahi, H.A. DNase I - DNA interaction alters DNA and protein conformations (2008), Biochem. Cell Biol., 86, 244-250.
[Mannherz 2008] Mannherz, H.G.; Ballweber, E.; Hegyi, G.; Goody, R.S. Cross-linked long-pitch actin dimer forms stoichiometric complexes with gelsolin segment 1 and/or deoxyribonuclease I that nonproductively interact with myosin subfragment 1 (2008), Biochemistry, 47, 9335-9343.
[Fujihara 2008] Fujihara, J.; Yasuda, T.; Kunito, T.; Fujii, Y.; Takatsuka, H.; Moritani, T; Takeshita, H. Two N-linked glycosylation sites (Asn18 and Asn106) are both required for full enzymatic activity, thermal stability, and resistance to proteolysis in mammalian deoxyribonuclease I (2008), Biosci. Biotechnol. Biochem., 72, 3197-3205.
[Takeshita 2009] Takeshita, H.; Soejima, M.; Koda, Y.; Yasuda, T.; Takatsuka, H.; Fujihara, J. Gln222Arg (A2317G) polymorphism in the deoxyribonuclease I gene exhibits ethnic and functional differences (2009), Clin. Chem. Lab. Med., 47, 51-55.
[Elkordy 2008] Elkordy, A.A.; Forbes, R.T.; Barry, B.W. Study of protein conformational stability and integrity using calorimetry and FT-Raman spectroscopy correlated with enzymatic activity (2008), Eur. J. Pharm. Sci., 33, 177-190.
[Napirei 2009] Napirei, M.; Ludwig, S.; Mezrhab, J.; Klöckl, T.; Mannherz, H.G. Murine serum nucleases - contrasting effects of plasmin and heparin on the activities of DNase1 and DNase1-like 3 (DNase1/3) (2009), FEBS J., 276, 1059-1073.
[DiRienzo 2009] DiRienzo, J.M.; Cao, L.; Volgina, A.; Bandelac, G.; Korostoff, J.. Functional and structural characterization of chimeras of a bacterial genotoxin and human type I DNAse (2009), FEMS Microbiol. Lett., 291, 222-231.
[Boyano 2008b] Boyano, M.D.; Andollo, N.; Zalduendo, M.M.; Aréchaga, J. Association between practice patterns and body mass index percentile in infants and young children with cystic fibrosis (2008), J. Cyst. Fibros., 7, 385-390.
[Krasnorutskii 2008] Krasnorutskii, M.A.; Buneva, V.N.; Nevinsky, G.A. Immunization of rabbits with DNase I produces polyclonal antibodies with DNase and RNase activities (2008), J. Mol. Recognit., 21, 233-242.
[N'soukpoe-Kossi 2008] N'soukpoe-Kossi, C.N.; Tajmir-Riahi, H.A. DNase I-tRNA interaction (2008), Oligonucleotides, 18, 65-72.
[Chen 2008a] Chen, W.J.; Liao, T.H. 2-Nitro-5-thiosulfobenzoic acid as a novel inhibitor specific for deoxyribonuclease I (2008), Protein J., 27, 240-246.
[Chen 2008b] Chen, W.J.; Huang, P.T.; Cheng, Y.C.; Liao, T.H. Putative secondary active site of bovine pancreatic deoxyribonuclease I (2008), Protein Pept. Lett., 15, 640-646.
[Zhao 2008] Zhao, W.; Lam, J.C.; Chiuman, W.; Brook, M.A.; Li, Y. Enzymatic cleavage of nucleic acids on gold nanoparticles: a generic platform for facile colorimetric biosensors (2008), Small, 4, 810-816.
[Wahlberg 2009] Wahlberg, K.; Jiang, J.; Rooks, H.; Jawaid, K.; Matsuda, F.; Yamaguchi, M.; Lathrop, M.; Thein, S.L.; Best, S. The HBS1L-MYB intergenic interval associated with elevated HbF levels shows characteristics of a distal regulatory region in erythroid cells (2009), Blood, 114, 1254-1262.
[Yasuda 2010] Yasuda, T.; Ueki, M.; Takeshita, H.; Fujihara, J.; Kimura-Kataoka, K.; Iida, R.; Tsubota, E.; Soejima, M.; Koda, Y.; Kato, H.; Panduro, A. A biochemical and genetic study on all non-synonymous single nucleotide polymorphisms of the gene encoding human deoxyribonuclease I potentially relevant to autoimmunity (2010), Int. J. Biochem. Cell Biol., 42, 1216-1225.
[Heddi 2010] Heddi, B.; Abi-Ghanem, J.; Lavigne, M.; Hartmann, B. Sequence-dependent DNA flexibility mediates DNase I cleavage (2010), J. Mol. Biol., 395, 123-133.
[Gueroult 2010] Gueroult, M.; Picot, D.; Abi-Ghanem, J.; Hartmann, B.; Baaden, M. How cations can assist DNase I in DNA binding and hydrolysis (2010), PLoS Comput. Biol., 6, e1001000.
[Zhou 2012] Zhou, Z.; Zhu, C.; Ren, J.; Dong, S. A graphene-based real-time fluorescent assay of deoxyribonuclease I activity and inhibition (2012), Anal. Chim. Acta, 740, 88-92.
[Dou 2013] Dou, Y.; Yang, X. Novel high-sensitive fluorescent detection of deoxyribonuclease I based on DNA-templated gold/silver nanoclusters (2013), Anal. Chim. Acta, 784, 53-58.
[Parsiegla 2012] Parsiegla, G.; Noguere, C.; Santell, L.; Lazarus, R.A.; Bourne, Y. The structure of human DNase I bound to magnesium and phosphate ions points to a catalytic mechanism common to members of the DNase I-like superfamily (2012), Biochemistry, 51, 10250-10258.
[Skiljevic 2013] Skiljevic, D.; Jeremic, I.; Nikolic, M.; Andrejevic, S.; Sefik-Bukilica, M.; Stojimirovic, B.; Bonaci-Nikolic, B. Serum DNase I activity in systemic Lupus erythematosus: correlation with immunoserological markers, the disease activity and organ involvement (2013), Clin. Chem. Lab. Med., 51, 1083-1091.
[Nguyen 2014] Nguyen, U.T.; Burrows, L.L. DNase I and proteinase K impair Listeria monocytogenes biofilm formation and induce dispersal of pre-existing biofilms (2014), Int. J. Food Microbiol., 187, 26-32.
[Zhu 2014] Zhu, B.; Gong, Y.; Chen, P.; Zhang, H.; Zhao, T.; Li, P. Increased DNase I activity in diabetes might be associated with injury of pancreas (2014), Mol. Cell. Biochem., 393, 23-32.
[Ershova 2017] Ershova, E.; Sergeeva, V.; Klimenko, M.; Avetisova, K.; Klimenko, P.; Kostyuk, E.; Veiko, N.; Veiko, R.; Izevskaya, V.; Kutsev, S.; Kostyuk, S. Circulating cell-free DNA concentration and DNase I activity of peripheral blood plasma change in case of pregnancy with intrauterine growth restriction compared to normal pregnancy (2017), Biomed. Rep., 7, 319-324 .
[Ts Mavrova 2018] Ts Mavrova, A.; Dimov, S.; Yancheva, D.; Kolarevic, A.; Ilic, B.S.; Kocic, G.; Smelcerovic, A. Synthesis and DNase I inhibitory properties of some 5,6,7,8-tetrahydrobenzo[4,5]thieno[2,3-d]pyrimidines (2018), Bioorg. Chem., 80, 693-705 .
[Brown 2015] Brown, H.L.; Hanman, K.; Reuter, M.; Betts, R.P.; van Vliet, A.H. Campylobacter jejuni biofilms contain extracellular DNA and are sensitive to DNase I treatment (2015), Front. Microbiol., 6, 699 .
[Das 2017] Das, T.; Simone, M.; Ibugo, A.I.; Witting, P.K.; Manefield, M.; Manos, J. Glutathione enhances antibiotic efficiency and effectiveness of DNase I in disrupting Pseudomonas aeruginosa biofilms while also inhibiting pyocyanin activity, thus facilitating restoration of cell enzymatic activity, confluence and viability (2017), Front. Microbiol., 8, 2429 .
[Song 2022] Song, X.; Song, X.; Lai, W.; Wang, H. Hyperactive DNA cutting for unbiased UHPLC-MS/MS quantification of epigenetic DNA marks by engineering DNase I mutants (2022), Anal. Chem., 94, 17670-17676.
[Kolarevic 2019] Kolarevic, A.; Ilic, B.; Kocic, G.; Dzambaski, Z.; Smelcerovic, A.; Bondzic, B. Synthesis and DNase I inhibitory properties of some 4-thiazolidinone derivatives (2019), J. Cell. Biochem., 120, 264-274.